rRNA/tRNA 2'-O-methyltransferase fibrillarin-like protein 1 (gene FBLL1, UniProt A6NHQ2, HMDBP09014, locus 5q34)

Organism: Homo sapiens
EC: 2.1.1.-
Location: Nucleus; nucleolus
General function: Involved in RNA binding
Specific function: Involved in pre-rRNA processing. Utilizes the methyl donor S-adenosyl-L-methionine to catalyze the site-specific 2'- hydroxyl methylation of ribose moieties in pre-ribosomal RNA
Domains: Fibrillarin (PF01269)

Associated metabolites
S-Adenosylmethionine

Gene Ontology
Function: catalytic activity; nucleic acid binding; rna binding; methyltransferase activity; transferase activity, transferring one-carbon groups; transferase activity; binding
Process: ncrna metabolic process; trna metabolic process; trna processing; rna metabolic process; macromolecule metabolic process; rrna metabolic process; metabolic process; rrna processing; cellular macromolecule metabolic process

References
PMID 15372022